# Mitochondrial glutamate carrier 1 (gene SLC25A22, UniProt Q9H936, HMDBP07235, locus 11p15.5); also called GC-1, Glutamate/H(+) symporter 1, Solute carrier family 25 member 22

Organism: Homo sapiens
Type: enzyme
Location: Multi-pass membrane protein (Potential); Mitochondrion inner membrane
General function: Involved in transporter activity
Specific function: Involved in the transport of glutamate across the inner mitochondrial membrane. Glutamate is cotransported with H(+).
Domains: Mito_carr (PF00153)

## Associated metabolites
L-Glutamic acid (PMID 17139284, 17016423)

## Pathways
Glucose-Alanine Cycle (SMP00127)

## Gene Ontology
Cellular component: integral to membrane; mitochondrial inner membrane; nucleus
Component: cell part; membrane; mitochondrial inner membrane; organelle membrane; organelle inner membrane
Function: binding; transporter activity
Molecular function: L-glutamate transmembrane transporter activity; symporter activity
Process: establishment of localization; transport; transmembrane transport

## References
PMID 14702039, PMID 15489334, PMID 11897791, PMID 15592994